RHEA:33235: magnesium-protoporphyrin IX monomethyl ester (oxidative) cyclase

Enzyme classification: EC 1.14.13.81, magnesium-protoporphyrin IX monomethyl ester (oxidative) cyclase
Equation: Mg-protoporphyrin IX 13-monomethyl ester + 3 NADPH + 3 O2 + 2 H(+) = 3,8-divinyl protochlorophyllide a + 3 NADP(+) + 5 H2O
Left side:
- Mg-protoporphyrin IX 13-monomethyl ester [magnesium protoporphyrin 13-monomethyl ester(1−)]: CHEBI:60491; formula C35H33MgN4O4, charge -1; SMILES C=CC1=C(C)C2=[N+]3C1=Cc1c(C)c(CCC(=O)OC)c4n1[Mg-2]31n3c(c(C)c(C=C)c3=C2)=CC2=[N+]1C(=C4)C(CCC(=O)[O-])=C2C
- 3 x NADPH [NADPH(4−)]: CHEBI:57783; formula C21H26N7O17P3, charge -4; SMILES NC(=O)C1=CN([C@@H]2O[C@H](COP(=O)([O-])OP(=O)([O-])OC[C@H]3O[C@@H](n4cnc5c(N)ncnc54)[C@H](OP(=O)([O-])[O-])[C@@H]3O)[C@@H](O)[C@H]2O)C=CC1
- 3 x O2 [dioxygen]: CHEBI:15379; formula O2, charge 0; SMILES O=O
- 2 x H(+) [hydron]: CHEBI:15378; formula H, charge 1; SMILES [H+]
Right side:
- 3,8-divinyl protochlorophyllide a [2,4-divinyl protochlorophyllide a(2−)]: CHEBI:58632; formula C35H28MgN4O5, charge -2; SMILES C=CC1=C(C)C2=[N+]3C1=Cc1c(C)c4c5n1[Mg-2]31n3c(c(C)c(C=C)c3=C2)=CC2=[N+]1C(=C5[C-](C(=O)OC)C4=O)C(CCC(=O)[O-])=C2C
- 3 x NADP(+) [NADP(3−)]: CHEBI:58349; formula C21H25N7O17P3, charge -3; SMILES NC(=O)c1ccc[n+]([C@@H]2O[C@H](COP(=O)([O-])OP(=O)([O-])OC[C@H]3O[C@@H](n4cnc5c(N)ncnc54)[C@H](OP(=O)([O-])[O-])[C@@H]3O)[C@@H](O)[C@H]2O)c1
- 5 x H2O [water]: CHEBI:15377; formula H2O, charge 0; SMILES O
Reaction SMILES (left to right): C=CC1=C(C)/C2=C/C3=[N+]4C(=CC5=C(CCC(=O)OC)C(C)=C6/C=C7/C(C=C)=C(C)C8=[N+]7[Mg-2]4(N56)N2/C1=C\8)C(CCC(=O)[O-])=C3C.NC(=O)C1=CN([C@@H]2O[C@H](COP(=O)([O-])OP(=O)([O-])OC[C@H]3O[C@@H](N4C=NC5=C4N=CN=C5N)[C@H](OP(=O)([O-])[O-])[C@@H]3O)[C@@H](O)[C@H]2O)C=CC1.NC(=O)C1=CN([C@@H]2O[C@H](COP(=O)([O-])OP(=O)([O-])OC[C@H]3O[C@@H](N4C=NC5=C4N=CN=C5N)[C@H](OP(=O)([O-])[O-])[C@@H]3O)[C@@H](O)[C@H]2O)C=CC1.NC(=O)C1=CN([C@@H]2O[C@H](COP(=O)([O-])OP(=O)([O-])OC[C@H]3O[C@@H](N4C=NC5=C4N=CN=C5N)[C@H](OP(=O)([O-])[O-])[C@@H]3O)[C@@H](O)[C@H]2O)C=CC1.O=O.O=O.O=O.[H+].[H+]>>C=CC1=C(C)/C2=C/C3=[N+]4C(=C5C6=C(C(=O)[C-]5C(=O)OC)/C(C)=C5/C=C7/C(C=C)=C(C)C8=[N+]7[Mg-2]4(N65)N2/C1=C\8)C(CCC(=O)[O-])=C3C.NC(=O)C1=CC=C[N+]([C@@H]2O[C@H](COP(=O)([O-])OP(=O)([O-])OC[C@H]3O[C@@H](N4C=NC5=C4N=CN=C5N)[C@H](OP(=O)([O-])[O-])[C@@H]3O)[C@@H](O)[C@H]2O)=C1.NC(=O)C1=CC=C[N+]([C@@H]2O[C@H](COP(=O)([O-])OP(=O)([O-])OC[C@H]3O[C@@H](N4C=NC5=C4N=CN=C5N)[C@H](OP(=O)([O-])[O-])[C@@H]3O)[C@@H](O)[C@H]2O)=C1.NC(=O)C1=CC=C[N+]([C@@H]2O[C@H](COP(=O)([O-])OP(=O)([O-])OC[C@H]3O[C@@H](N4C=NC5=C4N=CN=C5N)[C@H](OP(=O)([O-])[O-])[C@@H]3O)[C@@H](O)[C@H]2O)=C1.[H]O[H].[H]O[H].[H]O[H].[H]O[H].[H]O[H]
Status: approved, chemically balanced.
Gene Ontology function: GO:0048529 magnesium-protoporphyrin IX monomethyl ester (oxidative) cyclase activity
Cross-references: MetaCyc RXN-13191; KEGG R10068
Comment: Multi-step reaction: RHEA:20541, RHEA:24272 and RHEA:16753.

Enzymes curated in Swiss-Prot (45 proteins, 40 organisms):
- Arabidopsis thaliana (Mouse-ear cress): CRD1, Magnesium-protoporphyrin IX monomethyl ester [oxidative] cyclase, chloroplastic (Q9M591; experimental; PMID:14673103)
- Hordeum vulgare (Barley): CRD1, Magnesium-protoporphyrin IX monomethyl ester [oxidative] cyclase, chloroplastic (Q5EFU4; experimental; PMID:15824317)
- Bradyrhizobium sp. (strain BTAi1 / ATCC BAA-1182): acsF, Aerobic magnesium-protoporphyrin IX monomethyl ester [oxidative] cyclase (A5EQ73; by sequence model)
- Bradyrhizobium sp. (strain ORS 278): acsF, Aerobic magnesium-protoporphyrin IX monomethyl ester [oxidative] cyclase (A4YNQ1; by sequence model)
- Chlamydomonas reinhardtii (Chlamydomonas smithii): CTH1, Magnesium-protoporphyrin IX monomethyl ester [oxidative] cyclase 2, chloroplastic (Q9AR22); CRD1, Magnesium-protoporphyrin IX monomethyl ester [oxidative] cyclase 1, chloroplastic (Q9LD46)
- Cyanidioschyzon merolae (strain NIES-3377 / 10D) (Unicellular red alga): acsF, Magnesium-protoporphyrin IX monomethyl ester [oxidative] cyclase (Q85FX6; by sequence model)
- Cyanidium caldarium (Red alga): acsF, Magnesium-protoporphyrin IX monomethyl ester [oxidative] cyclase (Q9TLR8; by sequence model)
- Euphorbia esula (Leafy spurge): CRD1, Magnesium-protoporphyrin IX monomethyl ester [oxidative] cyclase, chloroplastic (Q945B7)
- Gloeobacter violaceus (strain ATCC 29082 / PCC 7421): acsF, Magnesium-protoporphyrin IX monomethyl ester [oxidative] cyclase (Q7NFA1; by sequence model)
- Gossypium hirsutum (Upland cotton) (Gossypium mexicanum): CRD1, Magnesium-protoporphyrin IX monomethyl ester [oxidative] cyclase, chloroplastic (Q6SJV8)
- Gracilaria tenuistipitata var. liui (Red alga): acsF, Magnesium-protoporphyrin IX monomethyl ester [oxidative] cyclase (Q6B8U1; by sequence model)
- Nostoc sp. (strain PCC 7120 / SAG 25.82 / UTEX 2576): acsF3, Magnesium-protoporphyrin IX monomethyl ester [oxidative] cyclase 3 (Q8YRZ2; by sequence model); acsF2, Magnesium-protoporphyrin IX monomethyl ester [oxidative] cyclase 2 (Q8YVU4; by sequence model); acsF1, Magnesium-protoporphyrin IX monomethyl ester [oxidative] cyclase 1 (Q8YX57; by sequence model)
- Parasynechococcus marenigrum (strain WH8102): acsF, Magnesium-protoporphyrin IX monomethyl ester [oxidative] cyclase (Q7U6Y8; by sequence model)
- Porphyra purpurea (Red seaweed) (Ulva purpurea): acsF, Magnesium-protoporphyrin IX monomethyl ester [oxidative] cyclase (P51277; by sequence model)
- Prochlorococcus marinus (strain AS9601): acsF, Magnesium-protoporphyrin IX monomethyl ester [oxidative] cyclase (A2BR98; by sequence model)
- Prochlorococcus marinus (strain MIT 9211): acsF, Magnesium-protoporphyrin IX monomethyl ester [oxidative] cyclase (A9BAI8; by sequence model)
- Prochlorococcus marinus (strain MIT 9215): acsF, Magnesium-protoporphyrin IX monomethyl ester [oxidative] cyclase (A8G4Z1; by sequence model)
- Prochlorococcus marinus (strain MIT 9301): acsF, Magnesium-protoporphyrin IX monomethyl ester [oxidative] cyclase (A3PD22; by sequence model)
- Prochlorococcus marinus (strain MIT 9303): acsF, Magnesium-protoporphyrin IX monomethyl ester [oxidative] cyclase (A2CDU0; by sequence model)
- Prochlorococcus marinus (strain MIT 9312): acsF, Magnesium-protoporphyrin IX monomethyl ester [oxidative] cyclase (Q31AS9; by sequence model)
- Prochlorococcus marinus (strain MIT 9313): acsF, Magnesium-protoporphyrin IX monomethyl ester [oxidative] cyclase (Q7V3Y9; by sequence model)
- Prochlorococcus marinus (strain MIT 9515): acsF, Magnesium-protoporphyrin IX monomethyl ester [oxidative] cyclase (A2BWG6; by sequence model)
- Prochlorococcus marinus (strain SARG / CCMP1375 / SS120): acsF, Magnesium-protoporphyrin IX monomethyl ester [oxidative] cyclase (Q7VBV0; by sequence model)
- Prochlorococcus marinus subsp. pastoris (strain CCMP1986 / NIES-2087 / MED4): acsF, Magnesium-protoporphyrin IX monomethyl ester [oxidative] cyclase (Q7V1M1; by sequence model)
- Pyropia yezoensis (Susabi-nori) (Porphyra yezoensis): acsF, Magnesium-protoporphyrin IX monomethyl ester [oxidative] cyclase (Q1XDK9; by sequence model)
- Rhodopseudomonas palustris (strain ATCC BAA-98 / CGA009): acsF, Aerobic magnesium-protoporphyrin IX monomethyl ester [oxidative] cyclase (Q6N9J7; by sequence model)
- Rhodopseudomonas palustris (strain BisB5): acsF, Aerobic magnesium-protoporphyrin IX monomethyl ester [oxidative] cyclase (Q132P2; by sequence model)
- Rhodopseudomonas palustris (strain HaA2): acsF, Aerobic magnesium-protoporphyrin IX monomethyl ester [oxidative] cyclase (Q2ISZ6; by sequence model)
- Rhodopseudomonas palustris (strain TIE-1): acsF, Aerobic magnesium-protoporphyrin IX monomethyl ester [oxidative] cyclase (B3Q7D4; by sequence model)
- Rubrivivax gelatinosus (Rhodocyclus gelatinosus) (Rhodopseudomonas gelatinosa): acsF, Aerobic magnesium-protoporphyrin IX monomethyl ester [oxidative] cyclase (P0DJN9; by sequence model)
- Rubrivivax gelatinosus (strain NBRC 100245 / IL144): acsF, Aerobic magnesium-protoporphyrin IX monomethyl ester [oxidative] cyclase (I0HUK7; by sequence model)
- Synechococcus elongatus (strain ATCC 33912 / PCC 7942 / FACHB-805) (Anacystis nidulans R2): acsF, Magnesium-protoporphyrin IX monomethyl ester [oxidative] cyclase (Q31LY2; by sequence model)
- Synechococcus sp. (strain ATCC 27144 / PCC 6301 / SAUG 1402/1) (Anacystis nidulans): acsF, Magnesium-protoporphyrin IX monomethyl ester [oxidative] cyclase (Q5MZZ2; by sequence model)
- Synechococcus sp. (strain CC9311): acsF, Magnesium-protoporphyrin IX monomethyl ester [oxidative] cyclase (Q0IAL0; by sequence model)
- Synechococcus sp. (strain CC9605): acsF, Magnesium-protoporphyrin IX monomethyl ester [oxidative] cyclase (Q3AK18; by sequence model)
- Synechococcus sp. (strain RCC307): acsF, Magnesium-protoporphyrin IX monomethyl ester [oxidative] cyclase (A5GU20; by sequence model)
- Synechococcus sp. (strain WH7803): acsF, Magnesium-protoporphyrin IX monomethyl ester [oxidative] cyclase (A5GKR3; by sequence model)
- Synechocystis sp. (strain ATCC 27184 / PCC 6803 / Kazusa): acsF1, Magnesium-protoporphyrin IX monomethyl ester [oxidative] cyclase 1 (P72584; by sequence model); acsF2, Magnesium-protoporphyrin IX monomethyl ester [oxidative] cyclase 2 (P74134; by sequence model)
- Thermosynechococcus vestitus (strain NIES-2133 / IAM M-273 / BP-1): acsF2, Magnesium-protoporphyrin IX monomethyl ester [oxidative] cyclase 2 (Q8DI68; by sequence model); acsF1, Magnesium-protoporphyrin IX monomethyl ester [oxidative] cyclase 1 (Q8DJ05; by sequence model)
- Trichodesmium erythraeum (strain IMS101): acsF, Magnesium-protoporphyrin IX monomethyl ester [oxidative] cyclase (Q118B4; by sequence model)

Literature: PMID:12226378, PMID:14673103, PMID:15824317
